MNXR200774: reaction in the MetaNetX namespace

Reaction: holo-[peptidyl-carrier protein] (MNXM1090317) + L-cysteinyl-5'-AMP (MNXM7232) = L-cysteinyl-[peptidyl-carrier protein] (MNXM1563205) + AMP (MNXM728294)
Not balanced or not checked.
Compounds:
- holo-[peptidyl-carrier protein] (MNXM1090317; rheaG:11480)
- L-cysteinyl-5'-AMP (MNXM7232; chebi:144924), C13H19N6O8PS, charge 0, SMILES NC1=NC=NC2=C1N=CN2[C@@H]1O[C@H](COP(=O)([O-])OC(=O)[C@@H]([NH3+])CS)[C@@H](O)[C@H]1O
- L-cysteinyl-[peptidyl-carrier protein] (MNXM1563205; rheaG:15906)
- AMP (MNXM728294; chebi:456215), C10H12N5O7P, charge -2, SMILES NC1=NC=NC2=C1N=CN2[C@@H]1O[C@H](COP(=O)([O-])[O-])[C@@H](O)[C@H]1O

The same reaction in each source database:
- Rhea 61676: L-cysteinyl-5'-AMP + holo-[peptidyl-carrier protein] = L-cysteinyl-[peptidyl-carrier protein] + AMP + H(+)
